MAK11 (SGD:S000001504)
GO-CAM causal activity model. Organism: Saccharomyces cerevisiae S288C.

Annotated activities:
- MAK11 acts in maturation of LSU-rRNA from tricistronic rRNA transcript (SSU-rRNA, 5.8S rRNA, LSU-rRNA) [mutant phenotype: PMID 17308036]
- MAK11 acts in ribosomal large subunit biogenesis [mutant phenotype: PMID 7739558]
- MAK11 has no recorded molecular function [no data found: GO_REF:0000015]
- MAK11 acts in ribosomal large subunit assembly [physical interaction: PMID 17308036]
- MAK11 acts in maturation of 5.8S rRNA from tricistronic rRNA transcript (SSU-rRNA, 5.8S rRNA, LSU-rRNA) [mutant phenotype: PMID 17308036]
Other statements:
- MAK11 (located in membrane) [direct assay: PMID 2826479]